A KEGG ortholog group

## Functional classification
* KEGG Orthology (KO) > Not Included in Pathway or Brite > Unclassified: signaling and cellular processes > Others

Name of this ortholog: opiorphin prepropeptide and related proteins
KEGG ortholog K25462
Symbol: OPRPN, SMR3, PROL1

## Genes in model organisms
* Homo sapiens (human): SMR3B, SMR3A, OPRPN
* Mus musculus (house mouse): Prol1, Smr3a, Smr2l
* Rattus norvegicus (rat): 108352824, Smr3b, Smr3a, Oprpn

## Cross-references
* GO: 0004866

## References
* Wisner A et al. Human Opiorphin, a natural antinociceptive modulator of opioid-dependent pathways. Proc Natl Acad Sci U S A 103:17979-84 (2006) doi:10.1073/pnas.0605865103
* Dickinson DP and Thiesse M. cDNA cloning of an abundant human lacrimal gland mRNA encoding a novel tear protein. Curr Eye Res 15:377-86 (1996) PMID:8670737
* Tronik-Le Roux D et al. Three novel SMR1-related cDNAs characterized in the submaxillary gland of mice show extensive evolutionary divergence in the protein coding region. Gene 142:175-82 (1994) PMID:8194749
* Rosinski-Chupin I et al. High level of accumulation of a mRNA coding for a precursor-like protein in the submaxillary gland of male rats. Proc Natl Acad Sci U S A 85:8553-7 (1988) PMID:3186744
